L-alanine degradation V (oxidative Stickland reaction)

Organisms with evidence: Arabidopsis thaliana, Escherichia coli str. K-12 substr. MG1655, Homo sapiens, Pyrococcus furiosus, Panicum miliaceum, Sulfurisphaera tokodaii str. 7, Methanothermobacter thermautotrophicus str. Delta H, Thermotoga maritima, Trichomonas vaginalis, Clostridium acetobutylicum, Hydrogenobacter thermophilus, Methanococcus maripaludis, Chlamydomonas reinhardtii
Source: MetaCyc

Reaction steps:
1. L-alanine + 2-oxoglutarate <=> pyruvate + L-glutamate (EC 2.6.1.2; ALANINE-AMINOTRANSFERASE-RXN)
   enzyme: alanine:2-oxoglutarate aminotransferase [Arabidopsis thaliana], encoded by AOAT1 (At1g23310), AOAT2 (At1g70580)
   enzyme: alanine transaminase, gene not recorded
   enzyme: glutamate—pyruvate aminotransferase [Escherichia coli], encoded by alaA (b2290), alaC (b2379); located in cytosol
   enzyme: alanine aminotransferase [Homo sapiens], encoded by GPT (P24298); cofactors: pyridoxal 5'-phosphate; located in cytosol
   enzyme: L-alanine:2-oxoglutarate aminotransferase [Arabidopsis thaliana], encoded by TAA1 (At1g70560); located in cytoplasm
   enzyme: glutamate—pyruvate aminotransferase, gene not recorded (protein glutamate—pyruvate aminotransferase AlaB)
   enzyme: alanine aminotransferase [Pyrococcus furiosus], encoded by aat (Q9P9M8)
   enzyme: alanine transaminase [Panicum miliaceum], encoded by AlaAT-2 (P34106)
   enzyme: alanine aminotransferase [Homo sapiens], encoded by GPT2 (Q8TD30); located in cytosol
   enzyme: alanine aminotransferase [Escherichia coli], encoded by alaB
2. pyruvate + coenzyme A + 2 oxidized ferredoxin [iron-sulfur] cluster <=> acetyl-CoA + CO2 + 2 reduced ferredoxin [iron-sulfur] cluster + H+ (EC 1.2.7.1; PYRUFLAVREDUCT-RXN)
   enzyme: pyruvate:ferredoxin oxidoreductase [Sulfolobus tokodaii], encoded by ST2300 (P72578); cofactors: a [4Fe-4S] iron-sulfur cluster, thiamine diphosphate, Mg2+
   enzyme: pyruvate synthase [Methanothermobacter thermautotrophicus], encoded by porA (MTH_1739) + porB (MTH_1738) + porC (MTH_1740) + porD (MTH_1740.1); cofactors: a [4Fe-4S] iron-sulfur cluster
   enzyme: pyruvate:ferredoxin oxidoreductase, gene not recorded; cofactors: thiamine diphosphate
   enzyme: pyruvate synthase, gene not recorded
   enzyme: pyruvate:ferredoxin oxidoreductase, gene not recorded (protein α subunit + β subunit); cofactors: a [4Fe-4S] iron-sulfur cluster, thiamine diphosphate; inhibited by coenzyme A (competitive)
   enzyme: pyruvate-ferredoxin oxidoreductase, gene not recorded
   enzyme: pyruvate:ferredoxin oxidoreductase [Thermotoga maritima], encoded by porA (TM_0017) + porB (TM_0018) + porC (TM_0015) + porD (TM_0016); cofactors: a [2Fe-2S] iron-sulfur cluster, a [4Fe-4S] iron-sulfur cluster, thiamine diphosphate; inhibited by nitrite
   enzyme: pyruvate:ferredoxin oxidoreductase [Trichomonas vaginalis], encoded by pfoA (Q27088); cofactors: a [4Fe-4S] iron-sulfur cluster, thiamine diphosphate; inhibited by acetyl-CoA (competitive)
   enzyme: pyruvate synthase [Clostridium acetobutylicum], encoded by pfoA (Q97GY6); cofactors: thiamine diphosphate; inhibited by coenzyme A
   enzyme: pyruvate-ferredoxin oxidoreductase, gene not recorded (protein pyruvate-ferredoxin oxidoreductase subunit); cofactors: thiamine, an iron-sulfur cluster
   enzyme: pyruvate:ferredoxin oxidoreductase [Hydrogenobacter thermophilus], encoded by porA (Q9LBF9) + porB (Q9LBF8) + porG (Q9LBF7) + porD (Q9LBG0)
   enzyme: pyruvate ferredoxin oxidoreductase, gene not recorded (protein pyruvate ferredoxin oxidoreductase α subunit + pyruvate ferredoxin oxidoreductase β subunit + pyruvate ferredoxin oxidoreductase δ subunit + pyruvate ferredoxin oxidoreductase γ subunit)
   enzyme: pyruvate:ferredoxin oxidoreductase, gene not recorded
   enzyme: pyruvate synthase [Pyrococcus furiosus], encoded by porG, porD, porB, porA
   enzyme: pyruvate synthase [Hydrogenobacter thermophilus], encoded by porE
   enzyme: pyruvate synthase [Methanococcus maripaludis], encoded by porD, porC, porB, porA
   enzyme: pyruvate synthase [Chlamydomonas reinhardtii], encoded by PFR1

Genes (19): AOAT1, alaA, GPT, TAA1, aat, AlaAT-2, alaC, GPT2, AOAT2, alaB, ST2300, porA, porB, porC, porD, pfoA, porG, porE, PFR1

Identifier: PWY-8189
Synonyms: L-alanine fermentation
Pathway class: L-alanine Degradation; Stickland Fermentation (Oxidative Branch)
Part of: superpathway of L-alanine fermentation (Stickland reaction); pyruvate fermentation to acetate and alanine
Linked pathways: acetyl-CoA -> acetate and ATP formation from acetyl-CoA I
Expected taxonomic range: Bacillota
